One subsystem of Recon3D, a genome-scale metabolic model of Homo sapiens, version 3.01: 24 reactions and 13 genes.

- 5-Amino-4-Oxopentanoate [cytosol] ⇌ 5-Amino-4-Oxopentanoate [mitochondrion]. 5-Aminolevulinate Mitochondrial Transport, no gene assigned. PMID 10558864. NCD. Delta-aminolevulinic acid is produced in mitochondria then converted to PBG in the cytoplasm.  Could not find anything on the transporter itself.
- L-Ascorbate + 2 Iron (Fe3+) → H+ + Dehydroascorbide + 2 Iron (Fe2+) in the extracellular space. Fe3+ Reduction (Ascorbate), encoded by CYBRD1. PMID 11230685, 12755454. stoichiometry unknown; inferred from EC1.16.1.7 NCD
- 2 5-Amino-4-Oxopentanoate → 2 H2O + H+ + Porphobilinogen in the cytosol. Porphobilinogen Synthase (EC 4.2.1.24), encoded by ALAD or ALAD.
- H2O + 4 Porphobilinogen → 4 Ammonium + Hydroxymethylbilane in the cytosol. Hydroxymethylbilane Synthase (EC 4.3.1.8), encoded by HMBS. PMID 2875434.
- Hydroxymethylbilane → H2O + Uroporphyrinogen Iii in the cytosol. Uroporphyrinogen-Iii Synthase (EC 4.2.1.75), encoded by UROS. PMID 3174619.
- Uroporphyrinogen Iii → 6 H+ + Uroporphyrin Iii in the cytosol. RE3053C (EC 1.1.1.1), no gene assigned. PMID 11281297.
- Uroporphyrinogen Iii → 6 H+ + Uroporphyrin I in the cytosol. RE3637C (EC 6.2.1.3), no gene assigned. PMID 11281297.
- 4 H+ + Uroporphyrinogen Iii → 4 CO2 + Coproporphyrinogen Iii in the cytosol. Uroporphyrinogen Decarboxylase (Uroporphyrinogen Iii) (EC 4.1.1.37), encoded by UROD. PMID 3015909. Acts on a number of porphyrinogens, r0606
- Coproporphyrinogen Iii → 6 H+ + Coproporphyrin Iii in the cytosol. RE3052C (EC 1.1.1.184), no gene assigned. PMID 11281297.
- Oxygen + 2 H+ + Coproporphyrinogen Iii → 2 H2O + 2 CO2 + Protoporphyrinogen Ix in the cytosol. Coproporphyrinogen Oxidase (O2 Required) (EC 1.3.3.3), encoded by CPOX. PMID 8407975.
- Protoporphyrinogen Ix [cytosol] ⇌ Protoporphyrinogen Ix [mitochondrion]. Protoporphyrinogen Ix Mitochondrial Transport, no gene assigned. PMID 14623258. NCD. Benzodiazepine receptor PBR see also 17168567
- 3 Oxygen + 2 Protoporphyrinogen Ix → 6 H2O + 2 Protoporphyrin in the mitochondrion. Protoporphyrinogen Oxidase, Mitochondrial (EC 1.3.3.4), encoded by PPOX. PMID 8771201.
- Iron (Fe2+) + Protoporphyrin → 2 H+ + Protoheme in the mitochondrion. Ferrochelatase, Mitochondrial (EC 4.99.1.1), encoded by FECH or FECH. PMID 7983009.
- Protoheme + Apocytochrome-C → Cytochrome-C in the mitochondrion. Cytochrome C Apocytochrome-C-Lyase (EC 4.4.1.17), encoded by HCCS.
- 1.5 Oxygen + Protoporphyrinogen Ix → 3 H2O + Protoporphyrin in the cytosol. Protoporphyrinogen Oxidase (Aerobic), no gene assigned. PMID 21749716. taken from RBC model
- Iron (Fe2+) + Protoporphyrin → 2 H+ + Protoheme in the cytosol. Ferrochelatase, Cytosol, no gene assigned. PMID 21749716. taken from RBC model
- Protoheme + Globin → Hemoglobin in the cytosol. HMR_9717 (EC 3.3.2.9), no gene assigned.
- 3 Oxygen + FADH2 + Hemoglobin → 3 H2O + Biliverdin + Carbon Monoxide + FAD + Iron (Fe3+) + Globin in the cytosol. Heme Oxygenase (Biliverdin-Producing) (EC 1.14.99.3), encoded by HMOX1 or HMOX2.
- H+ + NADH + Biliverdin → NAD+ + Bilirubin in the cytosol. Bilirubin:NAD+ Oxidoreductase (EC 1.3.1.24), encoded by BLVRB or BLVRA.
- 3 Oxygen + Protoporphyrinogen Ix → 3 Hydrogen Peroxide + Protoporphyrin in the cytosol. Protoporphyrinogen Oxidase (EC 1.3.3.4), encoded by PPOX.
- 6 H+ ⇌ Uroporphyrinogen Iii in the cytosol. HMR_4768 (EC 3.1.1.13), no gene assigned. PMID 11281297.
- H2O + Uroporphyrinogeni ⇌ Hydroxymethylbilane in the cytosol. HMR 4771, no gene assigned.
- 4 H+ + Uroporphyrinogeni → 4 CO2 + Coproporphyrinogen I in the cytosol. Uroporphyrinogen Decarboxylase (EC 4.1.1.37), encoded by UROD. PMID 17360334.
- Coproporphyrinogen I ⇌ 6 H+ + Coproporphyrin I in the cytosol. RE3051 (EC 1.1.1.184), no gene assigned. PMID 11281297.

Genes: FECH, CYBRD1, PPOX, CPOX, HMBS, ALAD, UROS, UROD, HCCS, HMOX1, HMOX2, BLVRB, BLVRA

Subsystem: Heme synthesis